SPModule-PGRP1-S100A4
GO-CAM causal activity model. Organism: Homo sapiens.

Steps, upstream to downstream:
1. molecular adaptor activity, enabled by PGLYRP1 [direct assay: PMID 26654597]
   input: S100A4 [PMID 26654597]
   occurs in: extracellular region [PMID 26654597]
   directly positively regulates (+) step 2 (S100A4 chemoattractant activity) [direct assay: PMID 26654597]
2. chemoattractant activity, enabled by S100A4 [direct assay: PMID 26654597]
   occurs in: extracellular region [PMID 26654597]
   directly positively regulates (+) step 4 (CXCR3 C-C chemokine receptor activity) [direct assay: PMID 30713770]; step 3 (CCR5 C-C chemokine receptor activity) [direct assay: PMID 30713770]
3. C-C chemokine receptor activity, enabled by CCR5 [direct assay: PMID 8639485]
   occurs in: cell surface [PMID 29739880]
4. C-C chemokine receptor activity, enabled by CXCR3 [direct assay: PMID  12782716]
   occurs in: cell surface [PMID 20608915]

Gene products: CCR5, CXCR3, PGLYRP1, S100A4